(N-propargyl-(3R) aminoindan-5-yl)-ethyl methyl carbamate
Homo sapiens, Comparative Toxicogenomics Database, MeSH C423264

Interactions in context:
- [Hydrogen Peroxide co-treated with (N-propargyl-(3R) aminoindan-5-yl)-ethyl methyl carbamate] results in increased expression of CAT mRNA (PMID 18598687)
- (N-propargyl-(3R) aminoindan-5-yl)-ethyl methyl carbamate inhibits the reaction [Hydrogen Peroxide results in decreased activity of CAT protein] (PMID 18598687)
- [Hydrogen Peroxide co-treated with (N-propargyl-(3R) aminoindan-5-yl)-ethyl methyl carbamate] results in increased expression of NQO1 mRNA (PMID 18598687)
- (N-propargyl-(3R) aminoindan-5-yl)-ethyl methyl carbamate inhibits the reaction [Hydrogen Peroxide results in decreased expression of PRDX1 mRNA] (PMID 18598687)
- (N-propargyl-(3R) aminoindan-5-yl)-ethyl methyl carbamate inhibits the reaction [Hydrogen Peroxide results in decreased expression of PRDX1 protein] (PMID 18598687)
